Biotin metabolism
Source: KEGG, through Pathway Commons. Organism: Homo sapiens.
Linked maps: Lysine degradation; Tropane, piperidine and pyridine alkaloid biosynthesis
Genes (2): BTD, HLCS
Small molecules (8): ATP; Apo-[carboxylase]; L-lysine; adenosine 5'-monophosphate; biocytin; biotin; biotinyl-5'-AMP; diphosphoric acid
The pairs below are inferred automatically from reactions and complexes. Any citations are for those, not for the pair itself.

Relations between its molecules:
- BTD catalyses a step that precedes the step catalysed by HLCS [PMID 7842009, 12459313, 15059618].
- HLCS catalyses a step that precedes the step catalysed by BTD.
- biotin is consumed under control of BTD; HLCS [PMID 7732023, 7842009, 8817339, 9630604, 10190325, 10677481 and 9 more].
- Each of adenosine 5'-monophosphate, Apo-[carboxylase], biotinyl-5'-AMP is consumed under control of HLCS.
- L-lysine is consumed under control of BTD.
- biocytin is consumed under control of BTD [PMID 5867120, 6883721, 7509806, 7550325, 7758201, 8001986 and 8 more].
- biotin is used to produce biocytin; biotinyl-5'-AMP [PMID 7842009, 12459313].
- adenosine 5'-monophosphate is used to produce Apo-[carboxylase], biotinyl-5'-AMP.
- L-lysine is used to produce biocytin.
- Apo-[carboxylase] is used to produce adenosine 5'-monophosphate.
- biocytin is used to produce biotin [PMID 5867120, 6883721, 7509806, 7758201, 8001986, 8593541 and 4 more]; L-lysine.
- biotinyl-5'-AMP is used to produce ATP, adenosine 5'-monophosphate, biotin.
- BTD controls production of biotin [PMID 5867120, 6883721, 7509806, 7758201, 8001986, 8593541 and 4 more]; L-lysine, biocytin.
- HLCS controls production of Apo-[carboxylase], adenosine 5'-monophosphate, biotin; biotinyl-5'-AMP [PMID 7842009, 12459313].
- biotin reacts with L-lysine.
- Each of Apo-[carboxylase], diphosphoric acid reacts with biotinyl-5'-AMP.